After interacting with CD154, CD40 recruits and interacts with several adapter proteins, including TRAF1, 2, 3, 5 and 6
Targeting the CD40-CD154 Signaling Pathway for Treatment of Autoimmune Arthritis. Jenn-Haung Lai, et al. Cells. 2019 Aug;8(8):927. PMC6721639, Figure 1

After interacting with CD154, CD40 recruits and interacts with several adapter proteins, including TRAF1, 2, 3, 5 and 6. The accumulated signaling of TRAFs leads to the activation of canonical NF-κB and noncanonical NF-κB signaling pathways. The noncanonical NF-κB signaling pathway involves the processing of p100 and the nuclear translocation of the p52 and RelB heterodimers. TRAF3 is constitutively associated with NIK, leading to its degradation by the proteasome, and CD40 signaling causes TRAF3 degradation and activation of NIK as well as the downstream noncanonical NF-κB signaling pathway. TRAF3 also functions as a resident nuclear protein via association with the transcriptional regulator CREB and Mcl-1. In comparison, the activation of the canonical NF-κB signaling pathway involves the degradation of IκBα and the nuclear translocation of the p50 and RelA heterodimers. Overall, CD40 signaling activates MAPKs and PI3K. The activation of the CD154-CD40 axis results in several events, including cytokine production, immunoglobulin gene switching, prevention of B-cell apoptosis, increased expression of costimulatory molecules such as CD80 and CD86, germinal center formation, production of high-affinity antibodies and formation of B memory cells. TRAF, TNF receptor (TNFR)-associated factor; NF-κB, nuclear factor-kappaB; IκBα, inhibitor of NF-κB; CREB, cAMP response element binding protein; MAPK, mitogen-activated protein kinase, PI3K, phosphoinositide 3-kinases.

Possible Homo sapiens genes, matched automatically to the figure's text: CD40, TRAF5, RELA, RELB, MEI1, IL6, CD86, CD80, MAPKAP1
